3-phosphonato-D-glyceroyl phosphate(4-) (Homo sapiens): relations recorded in Recon X
These relations were computed from reaction records, so a cited paper may support only one of the underlying steps.

3-phosphonato-D-glyceroyl phosphate(4-) is produced from 2,3-bisphosphonato-D-glycerate(5-) [PMID 15949708, 17052986]; 3-phosphonato-D-glycerate(3-) [PMID 1278465, 5009693, 6771269, 7391027]; glyceraldehyde 3-phosphate(2-) [PMID 10714828].
3-phosphonato-D-glyceroyl phosphate(4-) is used to produce 2,3-bisphosphonato-D-glycerate(5-) [PMID 15949708, 17052986]; 3-phosphonato-D-glycerate(3-) [PMID 1278465, 3039264, 3453121, 5009693, 6771269, 7391027 and 3 more]; ATP(4-) [PMID 1278465, 3453121, 5009693, 6771269, 7391027]; glyceraldehyde 3-phosphate(2-) [PMID 10714828].
3-phosphonato-D-glyceroyl phosphate(4-) reacts with ADP.